Senp2 (MGI:MGI:1923076)
Organism: Mus musculus
Type: Gene Ontology causal activity model

Annotated activities:
- Senp2 has deSUMOylase activity [PMID 21183956]
- Senp2 acts causally upstream of or within spongiotrophoblast layer development (results in development of extraembryonic component) [PMID 19090619]
- Senp2 acts causally upstream of or within protein desumoylation [PMID 20417598, PMID 21183956]
- Senp2 acts causally upstream of or within negative regulation of chromatin binding [PMID 20417598]
- Senp2 acts causally upstream of or within negative regulation of signal transduction by p53 class mediator [PMID 21183956]
- Senp2 acts causally upstream of or within regulation of DNA endoreduplication [PMID 19090619]
- Senp2 acts causally upstream of or within labyrinthine layer development (results in development of extraembryonic component) [PMID 19090619]
- Senp2 acts causally upstream of or within trophoblast giant cell differentiation [PMID 19090619]
- Senp2 acts causally upstream of or within heart development (results in development of midgut dorsal mesentery) [PMID 20417598]
- Senp2 acts causally upstream of or within regulation of G1/S transition of mitotic cell cycle [PMID 19090619]
- Senp2 acts causally upstream of or within negative regulation of DNA damage response, signal transduction by p53 class mediator [PMID 21183956]
- Senp2 acts causally upstream of or within positive regulation of transcription by RNA polymerase II (input Hoxa2) [PMID 20417598]
Other statements:
- Senp2 (located in cytoplasm) [PMID 21183956]
- Senp2 (located in cytoplasmic vesicle) [PMID 21183956]
- Senp2 (located in nuclear body) [PMID 20417598]
- Senp2 (located in nucleus) [PMID 21183956]